# Eukaryotic ATPase epsilon
Organism: Homo sapiens
Source: UniProt family, family

Members (2):
- ATP5F1E, ATP5F1EP2